Organism: Mus musculus
Source: miRTarBase
Content: experimentally tested microRNA to target interactions; genes are those of the organism named

Weak evidence from HITS-CLIP聽, PMID 24038734 (1):
- Map1b (microtubule-associated protein 1B)

microRNA: hsa-miR-520f-3p
